Arginine and proline metabolism in Clostridioides difficile 630
Subsystem of Larocque2014 - Clostridium metabolic network reconstruction (BioModels MODEL1407050000), a genome-scale metabolic model of Clostridioides difficile 630. It holds 16 reactions.

1. L-arginine carboxy-lyase, EC 4.1.1.19
   L-arginine => CO2 + agmatine  (cytosol)

2. agmatine amidinohydrolase, EC 3.5.3.11
   H2O + agmatine => putrescine + Urea  (cytosol)

3. putrescine aminotransferase, EC 2.6.1.82
   pyruvate + putrescine => 4-aminobutyraldehyde + L-alanine  (cytosol)

4. 4-aminobutyraldehyde:NAD+ oxidoreductase, EC 1.2.1.3
   H2O + NAD+ + 4-aminobutyraldehyde <=> NADH + H+ + 4-Aminobutanoate  (cytosol)

5. acetyl-CoA:putrescine N-acetyltransferase, EC 2.3.1.57
   acetyl-CoA + putrescine <=> CoA + N-acetylputrescine  (cytosol)

6. urea:bicarbonate ligase, EC 6.3.4.6
   ATP + H+ + bicarbonate + Urea => phosphate + ADP + urea-1-carboxylate  (cytosol)

7. allophanate hydrolase, EC 3.5.1.54
   H2O + urea-1-carboxylate => 2 CO2 + 2 ammonia  (cytosol)

8. amino-acid N-acetyltransferase, EC 2.3.1.1
   acetyl-CoA + L-glutamate => CoA + N-acetyl-L-glutamate  (cytosol)

9. acetylglutamate kinase, EC 2.7.2.8
   ATP + N-acetyl-L-glutamate => ADP + N-acetylglutamyl-phosphate  (cytosol)

10. N-acetyl-gamma-glutamyl-phosphate reductase, EC 1.2.1.38
   H+ + NADPH + N-acetylglutamyl-phosphate => phosphate + NADP+ + N-acetyl-L-glutamate 5-semialdehyde  (cytosol)

11. acetylornithine transaminase, EC 2.6.1.11
   L-glutamate + N-acetyl-L-glutamate 5-semialdehyde => 2-oxoglutarate + N-acetyl-L-ornithine  (cytosol)

12. N2-Acetyl-L-ornithine:L-glutamate N-acetyltransferase, EC 2.3.1.35
   L-glutamate + N-acetyl-L-ornithine <=> L-ornithine + N-acetyl-L-glutamate  (cytosol)

13. ornithine carbamoyltransferase, EC 2.1.3.3
   carbamoyl-phosphate + L-ornithine <=> phosphate + L-citrulline  (cytosol)

14. L-arginine iminohydrolase, EC 3.5.3.6
   H2O + L-arginine <=> ammonia + L-citrulline  (cytosol)

15. acetylornithine amidohydrolase, EC 3.5.1.16
   H2O + N-acetyl-L-ornithine => acetate + L-ornithine  (cytosol)

16. proline racemase, EC 5.1.1.4
   L-proline => D-proline  (cytosol)